Curated chemical-gene interactions, Comparative Toxicogenomics Database (part 3 of 4)
Organism: Mus musculus

- [osteum co-treated with the compound] results in increased expression of SREBF1 protein (PMID 34757160)
- [the compound co-treated with Ethanol] results in increased expression of SREBF1 mRNA (PMID 37271273)
- [the compound co-treated with sodium arsenite] results in decreased expression of SREBF1 mRNA (PMID 34968464)
- trigonelline inhibits the reaction [the compound results in increased expression of SREBF1 protein] (PMID 30208301)
- the compound promotes the reaction [Cadmium results in decreased expression of STRA8 mRNA] (PMID 36084736)
- the compound promotes the reaction [Cadmium results in decreased expression of STRA8 protein] (PMID 36084736)
- phenyl-N-tert-butylnitrone inhibits the reaction [the compound promotes the reaction [Cadmium results in decreased expression of STRA8 mRNA]] (PMID 36084736)
- YTHDF2 protein affects the reaction [the compound promotes the reaction [Cadmium results in decreased expression of STRA8 mRNA]] (PMID 36084736)
- YTHDF2 protein affects the reaction [the compound promotes the reaction [Cadmium results in decreased expression of STRA8 protein]] (PMID 36084736)
- amlexanox inhibits the reaction [the compound results in increased phosphorylation of TBK1 protein] (PMID 32905826)
- [Oleic Acid co-treated with the compound] results in decreased expression of TFAM mRNA (PMID 26847930)
- the compound promotes the reaction [sodium arsenite results in increased expression of TFAP2B mRNA] (PMID 34968464)
- sodium arsenite promotes the reaction [the compound results in increased expression of TFAP2B mRNA] (PMID 34968464)
- [the compound co-treated with Ethanol] results in increased secretion of TGFB1 protein (PMID 37271273)
- CA 074 methyl ester inhibits the reaction [the compound results in decreased expression of TJP1 protein] (PMID 27689324)
- Glycyrrhizic Acid inhibits the reaction [the compound results in decreased expression of TJP1 protein] (PMID 27689324)
- L 709049 analog inhibits the reaction [the compound results in decreased expression of TJP1 protein] (PMID 27689324)
- CA 074 methyl ester inhibits the reaction [the compound results in decreased expression of TJP2 protein] (PMID 27689324)
- Glycyrrhizic Acid inhibits the reaction [the compound results in decreased expression of TJP2 protein] (PMID 27689324)
- L 709049 analog inhibits the reaction [the compound results in decreased expression of TJP2 protein] (PMID 27689324)
- Quercetin inhibits the reaction [the compound results in increased expression of TLR4 mRNA] (PMID 25614714)
- amlexanox inhibits the reaction [the compound results in increased expression of TNF mRNA] (PMID 32905826)
- amlexanox inhibits the reaction [the compound results in increased secretion of TNF protein] (PMID 32905826)
- [Oleic Acid co-treated with the compound] results in increased expression of TNF protein (PMID 37009739)
- [the compound co-treated with Ethanol] results in increased expression of TNF mRNA (PMID 37271273)
- [the compound co-treated with Ethanol] results in increased secretion of TNF protein (PMID 37271273)
- Quercetin inhibits the reaction [the compound results in increased expression of TNF mRNA] (PMID 25614714)
- Quercetin inhibits the reaction [the compound results in increased expression of TNF protein] (PMID 25614714)
- Quercetin inhibits the reaction [the compound results in increased expression of TNFRSF9 mRNA] (PMID 25614714)
- Quercetin inhibits the reaction [the compound results in increased expression of TRIM63 mRNA] (PMID 25614714)
- Quercetin inhibits the reaction [the compound results in increased expression of TRIM63 protein] (PMID 25614714)
- AICA ribonucleotide inhibits the reaction [the compound results in increased expression of TXNIP protein] (PMID 29031535)
- baicalin inhibits the reaction [the compound results in increased expression of TXNIP protein] (PMID 29031535)
- dorsomorphin inhibits the reaction [baicalin inhibits the reaction [the compound results in increased expression of TXNIP protein]] (PMID 29031535)
- candesartan inhibits the reaction [the compound results in increased expression of UCP2 mRNA] (PMID 20667613)
- 4-methylumbelliferone 8-carbaldehyde inhibits the reaction [the compound results in increased expression of XBP1 mRNA alternative form] (PMID 36030031)
- 4-methylumbelliferone 8-carbaldehyde inhibits the reaction [the compound results in increased expression of XBP1 protein alternative form] (PMID 36030031)
- 7,14-dihydroxydocosa-4,8,10,12,16,19-hexaenoic acid inhibits the reaction [the compound results in increased expression of XBP1 mRNA alternative form] (PMID 29414781)
- Thapsigargin inhibits the reaction [7,14-dihydroxydocosa-4,8,10,12,16,19-hexaenoic acid inhibits the reaction [the compound results in increased expression of XBP1 mRNA alternative form]] (PMID 29414781)
- the compound promotes the reaction [Cadmium results in increased expression of YTHDF2 protein] (PMID 36084736)
- phenyl-N-tert-butylnitrone inhibits the reaction [the compound promotes the reaction [Cadmium results in increased expression of YTHDF2 protein]] (PMID 36084736)

Effects on cell and tissue processes:
- the compound results in increased aggresome assembly, in Granulosa Cells (PMID 40023272)
- [the compound results in increased aggresome assembly] which affects the localization of ATF4 protein, in Granulosa Cells (PMID 40023272)
- [the compound results in increased aggresome assembly] which affects the localization of ATF5 protein, in Granulosa Cells (PMID 40023272)
- [the compound results in increased aggresome assembly] which affects the localization of DDIT3 protein, in Granulosa Cells (PMID 40023272)
- [7,14-dihydroxydocosa-4,8,10,12,16,19-hexaenoic acid results in increased AMP-activated protein kinase activity] inhibits the reaction [the compound results in increased expression of DDIT3 protein], in Hepatocytes, Cells, Cultured (PMID 29414781)
- [7,14-dihydroxydocosa-4,8,10,12,16,19-hexaenoic acid results in increased AMP-activated protein kinase activity] inhibits the reaction [the compound results in increased expression of FASN protein], in Hepatocytes, Cells, Cultured (PMID 29414781)
- [7,14-dihydroxydocosa-4,8,10,12,16,19-hexaenoic acid results in increased AMP-activated protein kinase activity] inhibits the reaction [the compound results in increased expression of GPAM mRNA], in Hepatocytes, Cells, Cultured (PMID 29414781)
- [7,14-dihydroxydocosa-4,8,10,12,16,19-hexaenoic acid results in increased AMP-activated protein kinase activity] inhibits the reaction [the compound results in increased expression of ME1 mRNA], in Hepatocytes, Cells, Cultured (PMID 29414781)
- [7,14-dihydroxydocosa-4,8,10,12,16,19-hexaenoic acid results in increased AMP-activated protein kinase activity] inhibits the reaction [the compound results in increased expression of SCD1 protein], in Hepatocytes, Cells, Cultured (PMID 29414781)
- [7,14-dihydroxydocosa-4,8,10,12,16,19-hexaenoic acid results in increased AMP-activated protein kinase activity] inhibits the reaction [the compound results in increased expression of SREBF1 protein modified form], in Hepatocytes, Cells, Cultured (PMID 29414781)
- [7,14-dihydroxydocosa-4,8,10,12,16,19-hexaenoic acid results in increased AMP-activated protein kinase activity] inhibits the reaction [the compound results in increased expression of XBP1 mRNA alternative form], in Hepatocytes, Cells, Cultured (PMID 29414781)
- [7,14-dihydroxydocosa-4,8,10,12,16,19-hexaenoic acid results in increased AMP-activated protein kinase activity] inhibits the reaction [the compound results in increased phosphorylation of EIF2S1 protein], in Hepatocytes, Cells, Cultured (PMID 29414781)
- [7,14-dihydroxydocosa-4,8,10,12,16,19-hexaenoic acid results in increased AMP-activated protein kinase activity] inhibits the reaction [the compound results in increased phosphorylation of ERN1 protein], in Hepatocytes, Cells, Cultured (PMID 29414781)
- [7,14-dihydroxydocosa-4,8,10,12,16,19-hexaenoic acid results in increased AMP-activated protein kinase activity] inhibits the reaction [the compound results in increased positive regulation of IRE1-mediated unfolded protein response], in Hepatocytes, Cells, Cultured (PMID 29414781)
- [7,14-dihydroxydocosa-4,8,10,12,16,19-hexaenoic acid results in increased AMP-activated protein kinase activity] inhibits the reaction [the compound results in increased positive regulation of sequestering of triglyceride], in Hepatocytes, Cells, Cultured (PMID 29414781)
- [7,14-dihydroxydocosa-4,8,10,12,16,19-hexaenoic acid results in increased AMP-activated protein kinase activity] which results in decreased susceptibility to the compound, in Hepatocytes, Cells, Cultured (PMID 29414781)
- baicalin inhibits the reaction [the compound results in increased apoptotic process], in Liver, Cell Line (PMID 29031535)
- Bezafibrate inhibits the reaction [the compound results in increased apoptotic process], in Skull, Osteoblasts, Cell Line (PMID 21687928)
- [the compound co-treated with Ethanol] results in increased apoptotic process, in Hepatocytes, Cell Line (PMID 37271273)
- the compound results in increased apoptotic process, in Skull, Osteoblasts, Cell Line (PMID 21687928)
- the compound results in increased apoptotic process, in Liver, Cell Line (PMID 29031535)
- the compound results in increased apoptotic process, in Hepatocytes, Cell Line (PMID 37271273)
- ursodoxicoltaurine inhibits the reaction [the compound results in increased apoptotic process], in Liver, Cell Line (PMID 29031535)
- carnosol inhibits the reaction [the compound results in increased ATP metabolic process], in Liver, Hepatocytes, Cell Line (PMID 34678374)
- carnosol inhibits the reaction [[the compound results in increased ATP metabolic process] which results in decreased abundance of Adenosine Triphosphate], in Liver, Hepatocytes, Cell Line (PMID 34678374)
- the compound results in increased ATP metabolic process, in Liver, Hepatocytes, Cell Line (PMID 34678374)
- [the compound results in increased ATP metabolic process] which results in decreased abundance of Adenosine Triphosphate, in Liver, Hepatocytes, Cell Line (PMID 34678374)
- the compound results in increased autophagosome organization, in Hepatocytes, Cell Line (PMID 30208301)
- trigonelline inhibits the reaction [the compound results in increased autophagosome organization], in Hepatocytes, Cell Line (PMID 30208301)
- erastin inhibits the reaction [ursodoxicoltaurine inhibits the reaction [the compound affects cardiac muscle cell contraction]], in Myocytes, Cardiac, Cells, Cultured (PMID 38906502)
- liproxstatin-1 inhibits the reaction [the compound affects cardiac muscle cell contraction], in Myocytes, Cardiac, Cells, Cultured (PMID 38906502)
- the compound affects cardiac muscle cell contraction, in Myocytes, Cardiac, Cells, Cultured (PMID 38906502)
- TFRC protein affects the reaction [the compound affects cardiac muscle cell contraction], in Myocytes, Cardiac, Cells, Cultured (PMID 38906502)
- ursodoxicoltaurine inhibits the reaction [the compound affects cardiac muscle cell contraction], in Myocytes, Cardiac, Cells, Cultured (PMID 38906502)
- baicalin inhibits the reaction [the compound results in decreased cell growth], in Liver, Cell Line (PMID 29031535)
- the compound results in decreased cell growth, in Liver, Cell Line (PMID 29031535)
- the compound results in decreased cell growth, in Hepatocytes, Cell Line (PMID 30208301)
- trigonelline inhibits the reaction [the compound results in decreased cell growth], in Hepatocytes, Cell Line (PMID 30208301)
- 2-(4-morpholinyl)-8-phenyl-4H-1-benzopyran-4-one affects the reaction [ADORA2B protein affects the reaction [the compound results in decreased cell population proliferation]], in Chondrocytes, Cell Line, Tumor (PMID 38174997)
- 2-(4-morpholinyl)-8-phenyl-4H-1-benzopyran-4-one promotes the reaction [the compound results in decreased cell population proliferation], in Chondrocytes, Cell Line, Tumor (PMID 38174997)
- ADORA2B protein affects the reaction [the compound results in decreased cell population proliferation], in Chondrocytes, Cell Line, Tumor (PMID 38174997)
- the compound results in decreased cell population proliferation, in Chondrocytes, Cell Line, Tumor (PMID 38174997)
- 2-(4-morpholinyl)-8-phenyl-4H-1-benzopyran-4-one affects the reaction [ADORA2B protein affects the reaction [[the compound affects cellular iron ion homeostasis] which results in increased abundance of Iron]], in Chondrocytes, Cell Line, Tumor (PMID 38174997)
- 2-(4-morpholinyl)-8-phenyl-4H-1-benzopyran-4-one promotes the reaction [[the compound affects cellular iron ion homeostasis] which results in increased abundance of Iron], in Chondrocytes, Cell Line, Tumor (PMID 38174997)
- ADORA2B protein affects the reaction [[the compound affects cellular iron ion homeostasis] which results in increased abundance of Iron], in Chondrocytes, Cell Line, Tumor (PMID 38174997)
- ADORA2B protein affects the reaction [[[the compound affects cellular iron ion homeostasis] which results in increased abundance of Iron] which results in increased ferroptosis], in Chondrocytes, Cell Line, Tumor (PMID 38174997)
- ADORA2B protein inhibits the reaction [MYC protein inhibits the reaction [[the compound affects cellular iron ion homeostasis] which results in increased abundance of Iron]], in Chondrocytes, Cell Line, Tumor (PMID 38174997)
- ADORA2B protein promotes the reaction [[the compound affects cellular iron ion homeostasis] which results in increased abundance of Iron], in Chondrocytes, Cell Line, Tumor (PMID 38174997)
- MYC protein inhibits the reaction [[the compound affects cellular iron ion homeostasis] which results in increased abundance of Iron], in Chondrocytes, Cell Line, Tumor (PMID 38174997)
- the compound affects cellular iron ion homeostasis, in Chondrocytes, Cell Line, Tumor (PMID 38174997)
- the compound affects cellular iron ion homeostasis, in Hepatocytes, Cell Line, Transformed (PMID 39047806)
- [the compound affects cellular iron ion homeostasis] which results in increased abundance of Iron, in Chondrocytes, Cell Line, Tumor (PMID 38174997)
- [the compound affects cellular iron ion homeostasis] which results in increased abundance of Iron, in Hepatocytes, Cell Line, Transformed (PMID 39047806)
- [[the compound affects cellular iron ion homeostasis] which results in increased abundance of Iron] which results in increased ferroptosis, in Chondrocytes, Cell Line, Tumor (PMID 38174997)
- salvianolic acid A inhibits the reaction [[the compound affects cellular iron ion homeostasis] which results in increased abundance of Iron], in Hepatocytes, Cell Line, Transformed (PMID 39047806)
- 2-(4-morpholinyl)-8-phenyl-4H-1-benzopyran-4-one affects the reaction [ADORA2B protein affects the reaction [the compound results in decreased cellular metabolic process]], in Chondrocytes, Cell Line, Tumor (PMID 38174997)
- ADORA2B protein affects the reaction [the compound results in decreased cellular metabolic process], in Chondrocytes, Cell Line, Tumor (PMID 38174997)
- [Cadmium co-treated with the compound] results in decreased cellular metabolic process, in Spermatocytes, Cell Line, Transformed (PMID 36084736)
- MYC protein inhibits the reaction [the compound results in decreased cellular metabolic process], in Chondrocytes, Cell Line, Tumor (PMID 38174997)
- [the compound co-treated with Ethanol] results in decreased cellular metabolic process, in Hepatocytes, Cell Line (PMID 37271273)
- the compound results in decreased cellular metabolic process, in Myocytes, Cardiac, Cells, Cultured (PMID 33236894)
- the compound results in decreased cellular metabolic process, in Hepatocytes, Cell Line (PMID 37271273)
- the compound results in decreased cellular metabolic process, in Chondrocytes, Cell Line, Tumor (PMID 38174997)
- the compound results in decreased cellular metabolic process, in Spermatocytes, Cell Line, Transformed (PMID 36084736)
- 4-(4-fluorophenyl)sulfonyl-5-methylthio-2-phenyloxazole analog inhibits the reaction [[the compound co-treated with Lipopolysaccharides] affects cellular respiration], in Macrophages, Cells, Cultured, Mitochondria (PMID 29650965)
- 4-(4-fluorophenyl)sulfonyl-5-methylthio-2-phenyloxazole inhibits the reaction [[the compound co-treated with Lipopolysaccharides] affects cellular respiration], in Macrophages, Cells, Cultured, Mitochondria (PMID 29650965)
- [the compound co-treated with Lipopolysaccharides] results in decreased cellular respiration, in Macrophages, Cells, Cultured, Mitochondria (PMID 29650965)
- IFNA2 protein alternative form inhibits the reaction [[the compound co-treated with Oleic Acid] results in increased cholesterol biosynthetic process], in Hepatocytes, Cells, Cultured (PMID 31299271)
- [the compound co-treated with Oleic Acid] results in increased cholesterol biosynthetic process, in Hepatocytes, Cells, Cultured (PMID 31299271)
- [osteum co-treated with the compound] affects cholesterol metabolic process, in Liver (PMID 34757160)
- [[osteum co-treated with the compound] affects cholesterol metabolic process] which results in increased abundance of Cholesterol, in Liver (PMID 34757160)
- [decabromobiphenyl ether co-treated with osteum co-treated with the compound] results in increased fat cell differentiation, in Epididymis (PMID 34757160)
- [osteum co-treated with the compound] results in increased fat cell differentiation, in Epididymis (PMID 34757160)
- [mono-(2-ethylhexyl)phthalate affects fatty acid beta-oxidation] which results in increased oxidation of the compound, in 3T3-L1 Cells, Adipocytes (PMID 32522588)
- [bisphenol AF affects fatty acid biosynthetic process] which results in decreased abundance of the compound, in Liver (PMID 30145421)
- [bisphenol S affects fatty acid biosynthetic process] which results in increased abundance of the compound, in Liver (PMID 30145421)
- [1,3-butadiene affects fatty acid metabolic process] which results in decreased abundance of the compound, in Lung (PMID 34648870)
- [bisphenol S affects fatty acid metabolic process] which results in decreased abundance of the compound, in Placenta (PMID 32071231)
- [Diquat affects fatty acid metabolic process] which results in increased abundance of the compound, in Kidney (PMID 36851058)
- [Heroin affects fatty acid metabolic process] which results in increased abundance of the compound, in Liver (PMID 36502556)
- [Palm Oil affects fatty acid metabolic process] which results in increased abundance of the compound, in Liver (PMID 39197524)
- [Palm Oil analog affects fatty acid metabolic process] which results in increased abundance of the compound, in Liver (PMID 39197524)
- [Dexamethasone affects fatty acid transport] results in increased uptake of [Oleic Acid co-treated with the compound], in Hepatocytes, Cells, Cultured (PMID 35589016)
- Mifepristone inhibits the reaction [[Dexamethasone affects fatty acid transport] results in increased uptake of [Oleic Acid co-treated with the compound]], in Hepatocytes, Cells, Cultured (PMID 35589016)
- 2-(4-morpholinyl)-8-phenyl-4H-1-benzopyran-4-one affects the reaction [ADORA2B protein affects the reaction [[the compound affects glutathione metabolic process] which results in decreased abundance of Glutathione]], in Chondrocytes, Cell Line, Tumor (PMID 38174997)
- 2-(4-morpholinyl)-8-phenyl-4H-1-benzopyran-4-one promotes the reaction [[the compound affects glutathione metabolic process] which results in decreased abundance of Glutathione], in Chondrocytes, Cell Line, Tumor (PMID 38174997)
- ADORA2B protein affects the reaction [[the compound affects glutathione metabolic process] which results in decreased abundance of Glutathione], in Chondrocytes, Cell Line, Tumor (PMID 38174997)
- ADORA2B protein inhibits the reaction [MYC protein inhibits the reaction [[the compound affects glutathione metabolic process] which results in decreased abundance of Glutathione]], in Chondrocytes, Cell Line, Tumor (PMID 38174997)
- ADORA2B protein promotes the reaction [[the compound affects glutathione metabolic process] which results in decreased abundance of Glutathione], in Chondrocytes, Cell Line, Tumor (PMID 38174997)
- MYC protein inhibits the reaction [[the compound affects glutathione metabolic process] which results in decreased abundance of Glutathione], in Chondrocytes, Cell Line, Tumor (PMID 38174997)
- obeticholic acid inhibits the reaction [the compound results in increased glutathione metabolic process], in Kidney Tubules, Proximal, Epithelial Cells, Cells, Cultured (PMID 26655953)
- the compound affects glutathione metabolic process, in Chondrocytes, Cell Line, Tumor (PMID 38174997)
- [the compound affects glutathione metabolic process] which results in decreased abundance of Glutathione, in Chondrocytes, Cell Line, Tumor (PMID 38174997)
- the compound results in increased glutathione metabolic process, in Kidney Tubules, Proximal, Epithelial Cells, Cells, Cultured (PMID 26655953)
- amlexanox inhibits the reaction [[the compound affects lipid catabolic process] which results in increased abundance of Malondialdehyde], in Hepatocytes, Cells, Cultured (PMID 32905826)
- the compound affects lipid catabolic process, in Hepatocytes, Cells, Cultured (PMID 32905826)
- [the compound affects lipid catabolic process] which results in increased abundance of Malondialdehyde, in Hepatocytes, Cells, Cultured (PMID 32905826)
- 3-methyladenine inhibits the reaction [trigonelline inhibits the reaction [the compound results in increased lipid droplet formation]], in Hepatocytes, Cell Line (PMID 30208301)
- amlexanox inhibits the reaction [the compound results in increased lipid droplet formation], in Hepatocytes, Cells, Cultured (PMID 32905826)
- Chloroquine inhibits the reaction [trigonelline inhibits the reaction [the compound results in increased lipid droplet formation]], in Hepatocytes, Cell Line (PMID 30208301)
- decabromobiphenyl ether promotes the reaction [[osteum co-treated with the compound] results in increased lipid droplet formation], in Hepatocytes (PMID 34757160)
- [osteum co-treated with the compound] promotes the reaction [decabromobiphenyl ether results in increased lipid droplet formation], in Hepatocytes (PMID 34757160)
- [osteum co-treated with the compound] results in increased lipid droplet formation, in Hepatocytes (PMID 34757160)
- [the compound co-treated with Ethanol] results in increased lipid droplet formation, in Hepatocytes, Cell Line (PMID 37271273)
- the compound results in increased lipid droplet formation, in Hepatocytes, Cell Line (PMID 30208301, 37271273)
- the compound results in increased lipid droplet formation, in Hepatocytes, Cells, Cultured (PMID 32905826)
- trigonelline inhibits the reaction [the compound results in increased lipid droplet formation], in Hepatocytes, Cell Line (PMID 30208301)
- [Cadmium affects lipid metabolic process] which results in decreased abundance of the compound, in Kidney (PMID 39842396)
- [imidacloprid affects lipid metabolic process] which results in decreased abundance of the compound, in Kidney (PMID 39842396)
- [[imidacloprid co-treated with Cadmium] affects lipid metabolic process] which results in decreased abundance of the compound, in Kidney (PMID 39842396)
- 2-(4-morpholinyl)-8-phenyl-4H-1-benzopyran-4-one affects the reaction [ADORA2B protein affects the reaction [[the compound results in increased lipid oxidation] which results in increased abundance of Malondialdehyde]], in Chondrocytes, Cell Line, Tumor (PMID 38174997)
- 2-(4-morpholinyl)-8-phenyl-4H-1-benzopyran-4-one promotes the reaction [[the compound results in increased lipid oxidation] which results in increased abundance of Malondialdehyde], in Chondrocytes, Cell Line, Tumor (PMID 38174997)
- 7-methyl-5-(1-((3-(trifluoromethyl)phenyl)acetyl)-2,3-dihydro-1H-indol-5-yl)-7H-pyrrolo(2,3-d)pyrimidin-4-amine inhibits the reaction [the compound results in increased lipid oxidation], in Myocytes, Cardiac, Cells, Cultured (PMID 38906502)
- ADORA2B protein affects the reaction [[the compound results in increased lipid oxidation] which results in increased abundance of Malondialdehyde], in Chondrocytes, Cell Line, Tumor (PMID 38174997)
- ADORA2B protein inhibits the reaction [MYC protein inhibits the reaction [[the compound results in increased lipid oxidation] which results in increased abundance of Malondialdehyde]], in Chondrocytes, Cell Line, Tumor (PMID 38174997)

Compound: Palmitic Acid (MeSH D019308)
